Curated chemical-gene interactions, Comparative Toxicogenomics Database
Organism: Homo sapiens

Effects on cell and tissue processes:
- [palbociclib results in increased susceptibility to the compound] which results in increased cell death, in Blood, Cell Line, Tumor (PMID 27099147)

Compound: SMI-4a compound (MeSH C000622607)
